Thiamine diphosphate biosynthesis in Nitrosopumilus maritimus (strain SCM1)

Class: Cofactor biosynthesis

Sub-pathway: thiamine diphosphate from thiamine phosphate
Step 1 of 1: Thiamine-monophosphate kinase, gene thiL (Nmar_1448), UniProt A9A3T2, EC 2.7.4.16
  thiamine phosphate + ATP = thiamine diphosphate + ADP [RHEA:15913]
  Evidence for the pathway: by sequence model
